estrone sulfotransferase
KEGG ortholog K01016
Symbol: SULT1E1, STE
EC: 2.8.2.4

Reactions catalysed
  3'-Phosphoadenylyl sulfate + Estrone <=> Adenosine 3',5'-bisphosphate + Estrone 3-sulfate (R02350)

Pathways
  Steroid hormone biosynthesis (map00140)
  Metabolic pathways (map01100)

Functional classification
  Enzymes > 2. Transferases > 2.8  Transferring sulfur-containing groups > 2.8.2  Sulfotransferases > 2.8.2.4  estrone sulfotransferase

Genes in model organisms
  Homo sapiens (human): SULT1E1
  Mus musculus (house mouse): Sult1e1
  Rattus norvegicus (rat): Sult1e1

Cross-references
  GO: 0004304

References
  Cole GB et al. Specific estrogen sulfotransferase (SULT1E1) substrates and molecular imaging probe candidates. Proc Natl Acad Sci U S A 107:6222-7 (2010) doi:10.1073/pnas.0914904107
  Rubin GL et al. Regulation of sulphotransferase expression in the endometrium during the menstrual cycle, by oral contraceptives and during early pregnancy. Mol Hum Reprod 5:995-1002 (1999) doi:10.1093/molehr/5.11.995
